Pathway figure: Schematic diagram deciphering the mechanisms by which ROBO1, G3BP2 and eIF3A form hetero-complex to mediate radio-resistance in ESCC cells
Paper: ROBO1 enhanced esophageal carcinoma cell radioresistance through accelerating G3BP2-mediated eIF3A degradation. Chunmei Zhai, et al. Cell Death Dis. 2025 Dec;16(1). PMC11972380, F8
Text mining of the figure suggests these Homo sapiens genes: ROBO1, EIF3A, G3BP2, MTOR

Caption: Mechanistically, ROBO1 interacted with G3BP2 and eIF3A to form heterocomplex and accelerated eIF3A degradation through activating lysosome signaling pathway in ESCC cells. Under irradiation exposure, free eIF3A inactivated mTOR signaling and downreglated its downstream DNA nucleotide excision repair (NER) genes expression through directly promoting P53 translation, which finally attenuated ESCC radioresistance and retarded cancer severity
